A drug

Properties
- Formula: C21H26NO3. Br
- Exact mass: 419.1096
- Mol weight: 420.34

Efficacy
- Antispasmodic, Anti-ulcerative, Muscarinic acetylcholine receptor antagonist

Pathways of the targets
- Calcium signaling pathway (hsa04020)
- Neuroactive ligand-receptor interaction (hsa04080)
- Cholinergic synapse (hsa04725)
- Gastric acid secretion (hsa04971)

Interactions
- Drug interaction

Class
- Neuropsychiatric agent
- DG01491  Muscarinic cholinergic receptor antagonist

Name of this drug: Mepenzolate bromide (JP19/INN)
KEGG drug D00720
Also called: Cantil (TN)

Classification
- Anatomical Therapeutic Chemical (ATC) classification > A ALIMENTARY TRACT AND METABOLISM > A03 DRUGS FOR FUNCTIONAL GASTROINTESTINAL DISORDERS > A03A DRUGS FOR FUNCTIONAL GASTROINTESTINAL DISORDERS > A03AB Synthetic anticholinergics, quaternary ammonium compounds > A03AB12 Mepenzolate
- Therapeutic category of drugs in Japan > 1  Agents affecting nervous system and sensory organs > 12  Agents affecting peripheral nervous system > 123  Autonomic nervous system agents > 1231  Quaternary ammoniums
- Drug groups > Neuropsychiatric agent > DG01491  Muscarinic cholinergic receptor antagonist > DG00040  Mepenzolate
- Target-based classification of drugs > G Protein-coupled receptors > Rhodopsin family > Acetylcholine (muscarinic) > CHRM
- Drugs listed in the Japanese Pharmacopoeia > Chemicals

Comment
- Quaternary ammonium compound
- Therapeutic category: 1231
- ATC code: A03AB12
- Chemical structure group: DG00040
- Product (DG00040): D00720<JP>

Cross-references
- CAS: 76-90-4
- PubChem: 7847785
- ChEBI: 6753
- LigandBox: D00720
- J-GLOBAL: J243.957C
